MNXR100341: Glycolate oxidase

Reaction: 2-demethylmenaquinone-8 + glycolate = 2-demethylmenaquinol-8 + glyoxylate
Mass and charge balanced.
Compounds:
- 2-demethylmenaquinone-8 (MNXM2178; chebi:48455), C50H70O2, charge 0, SMILES CC(C)=CCC/C(C)=C/CC/C(C)=C/CC/C(C)=C/CC/C(C)=C/CC/C(C)=C/CC/C(C)=C/CC/C(C)=C/CC1=CC(=O)C2=CC=CC=C2C1=O
- glycolate (MNXM222; chebi:29805), C2H3O3, charge -1, SMILES O=C([O-])CO
- 2-demethylmenaquinol-8 (MNXM558; chebi:61873), C50H72O2, charge 0, SMILES CC(C)=CCC/C(C)=C/CC/C(C)=C/CC/C(C)=C/CC/C(C)=C/CC/C(C)=C/CC/C(C)=C/CC/C(C)=C/CC1=CC(O)=C2C=CC=CC2=C1O
- glyoxylate (MNXM69; chebi:36655), C2HO3, charge -1, SMILES O=CC(=O)[O-]

The same reaction in each source database:
- BiGG GLYCTO4 (Glycolate oxidase): 2-Demethylmenaquinol 8 + Glyoxylate = 2-Demethylmenaquinone 8 + Glycolate C2H3O3
- ModelSEED rxn08657 (Glycolate oxidase; GLYCTO4): Glycolate + 2-Demethylmenaquinone 8 = Glyoxalate + 2-Demethylmenaquinol 8
